Fatty Acid Biosynthesis (SMP0000919, PW000900)

Organism: Escherichia coli
Category: Metabolite Pathway / Metabolic

Description:
The fatty acid biosynthesis starts from acetyl-CoA reacting either with a holo-[acp] through a 3-oxoacyl-[acp] synthase 3 resulting in an acetyl-[acp] or react with hydrogen carbonate through an ATP driven acetyl-CoA carboxylase resulting in a malonyl-CoA. Malonyl-CoA reacts with a holo-acp] through a malonyl-CoA-ACP transacylase resulting in a malonyl-[acp]. This compound can react with a KASI protein resulting in an acetyl-[acp]. A malonyl-[acp] can also react with an acetyl-[acp] through KASI and KASII or with acetyl-CoA through a beta-ketoacyl-ACP synthase to produce an acetoacetyl-[acp]. An acetoacetyl-[acp] is also known as a 3-oxoacyl-[acp]. A 3-oxoacyl-[acp] is reduced through a NDPH mediated 3-oxoacyl-[acp] reductase resulting in a (3R)-3-hydroxyacyl-[acp] (R3 hydroxydecanoyl-[acp]) which can either join the fatty acid metabolism, be dehydrated by an 3R-hydroxymyristoyl-[acp] dehydratase to produce a trans-2-enoyl-[acp] or be dehydrated by a hydroxydecanoyl-[acp] to produce a trans-delta2 decenoyl-[acp]. Trans-2-enoyl-[acp] is reduced by a NADH driven enoyl-[acp] reductase resulting in a 2,3,4-saturated fatty acyl-[acp]. This product then reacts with malonyl-[acp] through KASI and KASII resulting in a holo-acyl carrier protein and a 3- oxoacyl-[acp]. Trans-delta2 decenoyl-[acp] reacts with a 3-hydroxydecanoyl-[acp] dehydrase producing a cis-delta 3-decenoyl-ACP. This product then reacts with KASI to produce a 3-oxo-cis-delta5-dodecenoyl-[acp], which in turn is reduced by a NADPH driven 3-oxoacyl-[acp] resulting in a 3R-hydroxy cis delta5-dodecenoyl-acp. This product is dehydrated by a (3R)-hydroxymyristoyl-[acp] dehydratase resulting in a trans-delta 3- cis-delta 5-dodecenoyl-[acp] which in turn is reduced by a NADH driven enoyl-[acp] reductase resulting in a cis-delta5-dodecenoyl-acp which becomes a metabolite of fatty acid metabolism

Reactions:
1. Hydrogen carbonate + Acetyl-CoA + Adenosine triphosphate => Adenosine diphosphate + Hydrogen Ion + Phosphate + Malonyl-CoA; enzyme: acetyl-CoA carboxylase (accC, accD, accA, accB); EC 6.4.1.2
2. a holo-[acyl-carrier protein] + Malonyl-CoA => Coenzyme A + a malonyl-[acp]; enzyme: Malonyl CoA-acyl carrier protein transacylase (fabD); EC 2.3.1.39
3. Hydrogen Ion + a malonyl-[acp] => an acetyl-[acp] + Carbon dioxide; enzyme: KASI (fabB); in Cytosol
4. a malonyl-[acp] + Hydrogen Ion + an acetyl-[acp] => a holo-[acyl-carrier protein] + Carbon dioxide + acetoacetyl-[acp]; enzyme: KASI (fabB), KASII (fabF)
5. a holo-[acyl-carrier protein] + Acetyl-CoA => an acetyl-[acp] + Coenzyme A; enzyme: KASIII (fabH); in Cytosol
6. acetoacetyl-[acp] => 3-oxoacyl-[acp]; in Cytosol
7. 3-oxoacyl-[acp] + Hydrogen Ion + NADPH => (3R)-3-hydroxyacyl-[acyl-carrier protein] + NADP; enzyme: 3-oxoacyl-[acyl-carrier-protein] reductase (fabG); EC 1.1.1.100; in Cytosol
8. (3R)-3-hydroxyacyl-[acyl-carrier protein] => an (R)-3-hydroxydecanoyl-[acp]
9. an (R)-3-hydroxydecanoyl-[acp] => Water + a trans-Δ2-decenoyl-[acp]; enzyme: 3-hydroxy-acyl-[acyl-carrier-protein] dehydratase (fabZ), 3-hydroxydecanoyl-[acp] dehydrase (fabA); EC 4.2.1.59
10. a trans-Δ2-decenoyl-[acp] => cis-Δ3-decenoyl-ACP; enzyme: 3-hydroxydecanoyl-[acp] dehydrase (fabA); EC 4.2.1.59
11. a malonyl-[acp] + Hydrogen Ion + cis-Δ3-decenoyl-ACP => a holo-[acyl-carrier protein] + 3-oxo-cis-Δ5-dodecenoyl-[acp] + Carbon dioxide; enzyme: KASI (fabB); EC 2.3.1.41
12. 3-oxo-cis-Δ5-dodecenoyl-[acp] + Hydrogen Ion + NADPH => NADP + a (3R)-hydroxy cis Δ5-dodecenoyl-[acp]; enzyme: 3-oxoacyl-[acyl-carrier-protein] reductase (fabG); EC 1.1.1.100
13. a (3R)-hydroxy cis Δ5-dodecenoyl-[acp] => Water + trans-Δ3-cis-Δ5-dodecenoyl-[acp]; enzyme: 3-hydroxy-acyl-[acyl-carrier-protein] dehydratase (fabZ)
14. NADH + Hydrogen Ion + trans-Δ3-cis-Δ5-dodecenoyl-[acp] => cis-Δ5-dodecenoyl-[acp] + NAD; enzyme: enoyl-[acyl-carrier-protein] reductase(NAD) (fabI); EC 1.3.1.9
15. (3R)-3-hydroxyacyl-[acyl-carrier protein] => Water + trans-2-enoyl-[acyl-carrier protein]; enzyme: (3R)-hydroxymyristoyl-[acyl-carrier-protein] dehydratase (fabZ); EC 4.2.1.59
16. NADH + trans-2-enoyl-[acyl-carrier protein] + Hydrogen Ion => NAD + 2,3,4-saturated fatty acyl-[acp]; enzyme: enoyl-[acyl-carrier-protein] reductase(NAD) (fabI); EC 1.3.1.9
17. a malonyl-[acp] + Hydrogen Ion + 2,3,4-saturated fatty acyl-[acp] => a holo-[acyl-carrier protein] + 3-oxoacyl-[acp] + Carbon dioxide; enzyme: KASI (fabB), KASII (fabF); EC 2.3.1.41
18. a malonyl-[acp] + Hydrogen Ion + Acetyl-CoA => Coenzyme A + Carbon dioxide + acetoacetyl-[acp]; enzyme: Beta-ketoacyl-ACP synthase (fabH); EC 2.3.1.180

Linked pathways:
Glycolysis and Pyruvate Dehydrogenase (SMP0000807) via Acetyl-CoA; Fatty Acid Metabolism (SMP0000817) via cis-Δ5-dodecenoyl-[acp], an (R)-3-hydroxydecanoyl-[acp]

Proteins:
(3R)-3-hydroxyacyl-[acyl-carrier protein]; trans-2-enoyl-[acyl-carrier protein]; 3-oxoacyl-[acyl-carrier-protein] synthase 1 (fabB, P0A953); Enoyl-[acyl-carrier-protein] reductase [NADH] (fabI, P0AEK4); 3-oxoacyl-[acyl-carrier-protein] reductase (fabG, P0AEK2); 3-oxoacyl-[acyl-carrier-protein] synthase 3 (fabH, P0A6R0); 3-hydroxydecanoyl-[acyl-carrier-protein] dehydratase (fabA, P0A6Q3); Acetyl-coenzyme A carboxylase carboxyl transferase subunit beta (accD, P0A9Q5); Malonyl CoA-acyl carrier protein transacylase (fabD, P0AAI9); 3-oxoacyl-[acyl-carrier-protein] synthase 2 (fabF, P0AAI5); trans-Δ3-cis-Δ5-dodecenoyl-[acp]; an acetyl-[acp]; Biotin carboxyl carrier protein of acetyl-CoA carboxylase (accB, P0ABD8); cis-Δ3-decenoyl-ACP; Acetyl-coenzyme A carboxylase carboxyl transferase subunit alpha (accA, P0ABD5); cis-Δ5-dodecenoyl-[acp]; 3-oxoacyl-[acyl-carrier-protein] synthase 3 (fabH, B1IUH4); a trans-Δ2-decenoyl-[acp]; acetoacetyl-[acp]; an (R)-3-hydroxydecanoyl-[acp]; 3-oxoacyl-[acp]; (3R)-hydroxymyristoyl-[acyl-carrier-protein] dehydratase (fabZ, P0A6Q6); 3-oxo-cis-Δ5-dodecenoyl-[acp]; 2,3,4-saturated fatty acyl-[acp]; Biotin carboxylase (accC, P24182)

Metabolites:
Acetyl-CoA; Adenosine diphosphate; Adenosine triphosphate; Carbon dioxide; Coenzyme A; Hydrogen Ion; Hydrogen carbonate; Malonyl-CoA; NAD; NADH; NADP; NADPH; Phosphate; Water; a (3R)-hydroxy cis Δ5-dodecenoyl-[acp]; a holo-[acyl-carrier protein]; a malonyl-[acp]

References:
PMID 9022698, PMID 11566998, PMID 14527277, PMID 8910376, PMID 14523010, PMID 8246839, PMID 1355089, PMID 9339543, PMID 9278503, PMID 3040739, PMID 3040734, PMID 9205837, PMID 1682920, PMID 1370469, PMID 2660106, PMID 2575489, PMID 1339356, PMID 1314802, PMID 7700236